acetoin biosynthesis

Organism: Saccharomyces cerevisiae S288C
Source: YeastPathways SGD 22.5

Identifier: PWY3O-335
Synonyms: acetoin fermentation
Pathway class: Fermentation
Part of: superpathway of acetoin and butanediol biosynthesis
Linked pathways: acetoin -> pyruvate fermentation to acetoin III -> butanediol biosynthesis; (S)-2-acetolactate -> L-valine biosynthesis; pyruvate -> glycolysis I (from glucose 6-phosphate)
Evidence: experimental
References: PMID 16535224, 10938079

Summary:
Many yeast and bacterial species ferment pyruvate to 2,3-butanediol via the intermediate, acetoin. Although acetoin is a flavorless compound, it is a precursor to some off-odor compounds, such as diacetyl, which can be unfavorable in beer and wine. Acetoin and 2,3-butanediol are both by-products of alcoholic fermentation by S. cerevisiae and other wine yeasts. Acetoin production during alcoholic fermentation depends on the yeast strain and other variables such as substrate and temperature (as reported in [PMID 16535224]). Wine yeasts with high fermentation power generally produce low acetoin levels and large amounts of ethanol and higher alcohols (alcohols with more than 2 carbons) (as reported in [PMID 16535224]).

Reactions in order:
1. H+ + 2 pyruvate => (S)-2-acetolactate + CO2 (EC 2.2.1.6; ACETOLACTSYN-RXN)
   enzyme: acetolactate synthase, encoded by ILV2 (YMR108W) + ILV6 (YCL009C)
2. (S)-2-acetolactate + an oxidized electron carrier + H+ => diacetyl + CO2 + a reduced two electron carrier (RXN-6081; spontaneous)
3. diacetyl + NADH + H+ => acetoin + NAD+ (EC 1.1.1; ACETOINDEHYDROG-RXN)

Genes (3): ILV2, ILV6, BDH1
